Receptor: Itpr2
Organism: Mus musculus
Protein name: Inositol 1,4,5-trisphosphate-gated calcium channel ITPR2

Ligands in cell-cell communication lists:
1. Calcium: listed by MEBOCOST; metabolite receptor
2. myo-Inositol 1,4,5-trisphosphate: listed by MEBOCOST; metabolite receptor